Organism: Homo sapiens

Complexes listed under this subunit:
- [this subunit], CNGA2 [Cellinker]
- CNGA1 x3, [this subunit] [Cellinker, PDB; PDB:7rhh, PDB:7rhg, PDB:7rh9, PDB:7rhk, PDB:7rhl, PDB:7rhi, PDB:7rhj]

Subunit: CNGB1